Glycocholic Acid (part 3 of 11)
Homo sapiens, Comparative Toxicogenomics Database, MeSH D006000

- [Glycochenodeoxycholic Acid co-treated with Deoxycholic Acid co-treated with Chenodeoxycholic Acid co-treated with Glycodeoxycholic Acid co-treated with Glycocholic Acid] results in decreased expression of C9 mRNA (PMID 34589561)
- [Triclosan co-treated with Glycochenodeoxycholic Acid co-treated with Deoxycholic Acid co-treated with Chenodeoxycholic Acid co-treated with Glycodeoxycholic Acid co-treated with Glycocholic Acid] results in decreased expression of C9 mRNA (PMID 34589561)
- [Glycochenodeoxycholic Acid co-treated with Deoxycholic Acid co-treated with Chenodeoxycholic Acid co-treated with Glycodeoxycholic Acid co-treated with Glycocholic Acid co-treated with 6-hydroxy-5-((p- sulfophenyl)azo)-2-naphthalenesulfonic acid disodium salt] results in decreased expression of CACNA2D1 mRNA (PMID 33819548)
- [Glycochenodeoxycholic Acid co-treated with Deoxycholic Acid co-treated with Chenodeoxycholic Acid co-treated with Glycodeoxycholic Acid co-treated with Glycocholic Acid co-treated with Acetaminophen] results in decreased expression of CACNA2D1 mRNA (PMID 33819548)
- [Glycochenodeoxycholic Acid co-treated with Deoxycholic Acid co-treated with Chenodeoxycholic Acid co-treated with Glycodeoxycholic Acid co-treated with Glycocholic Acid co-treated with Cyclosporine] results in decreased expression of CACNA2D1 mRNA (PMID 33819548)
- [Glycochenodeoxycholic Acid co-treated with Deoxycholic Acid co-treated with Chenodeoxycholic Acid co-treated with Glycodeoxycholic Acid co-treated with Glycocholic Acid co-treated with nefazodone] results in decreased expression of CACNA2D1 mRNA (PMID 33819548)
- [Tartrazine co-treated with Glycochenodeoxycholic Acid co-treated with Deoxycholic Acid co-treated with Chenodeoxycholic Acid co-treated with Glycodeoxycholic Acid co-treated with Glycocholic Acid] results in increased expression of CALB1 mRNA (PMID 34589561)
- [Atazanavir Sulfate co-treated with Glycochenodeoxycholic Acid co-treated with Deoxycholic Acid co-treated with Chenodeoxycholic Acid co-treated with Glycodeoxycholic Acid co-treated with Glycocholic Acid] results in decreased expression of CAT mRNA (PMID 32152650)
- [Cyclosporine co-treated with Glycochenodeoxycholic Acid co-treated with Deoxycholic Acid co-treated with Chenodeoxycholic Acid co-treated with Glycodeoxycholic Acid co-treated with Glycocholic Acid] results in decreased expression of CAT mRNA (PMID 32152650)
- [Glycochenodeoxycholic Acid co-treated with Deoxycholic Acid co-treated with Chenodeoxycholic Acid co-treated with Glycodeoxycholic Acid co-treated with Glycocholic Acid co-treated with 6-hydroxy-5-((p- sulfophenyl)azo)-2-naphthalenesulfonic acid disodium salt] results in decreased expression of CAT mRNA (PMID 33819548)
- [Glycochenodeoxycholic Acid co-treated with Deoxycholic Acid co-treated with Chenodeoxycholic Acid co-treated with Glycodeoxycholic Acid co-treated with Glycocholic Acid co-treated with Acetaminophen] results in decreased expression of CAT mRNA (PMID 33819548)
- [Glycochenodeoxycholic Acid co-treated with Deoxycholic Acid co-treated with Chenodeoxycholic Acid co-treated with Glycodeoxycholic Acid co-treated with Glycocholic Acid co-treated with Tartrazine] results in decreased expression of CAT mRNA (PMID 33819548)
- [Glycochenodeoxycholic Acid co-treated with Deoxycholic Acid co-treated with Chenodeoxycholic Acid co-treated with Glycodeoxycholic Acid co-treated with Glycocholic Acid co-treated with Triclosan] results in decreased expression of CAT mRNA (PMID 33819548)
- [nefazodone co-treated with Glycochenodeoxycholic Acid co-treated with Deoxycholic Acid co-treated with Chenodeoxycholic Acid co-treated with Glycodeoxycholic Acid co-treated with Glycocholic Acid] results in decreased expression of CAT mRNA (PMID 32152650)
- [Cyclosporine co-treated with Glycochenodeoxycholic Acid co-treated with Deoxycholic Acid co-treated with Chenodeoxycholic Acid co-treated with Glycodeoxycholic Acid co-treated with Glycocholic Acid] results in decreased expression of CBR1 mRNA (PMID 32152650)
- [nefazodone co-treated with Glycochenodeoxycholic Acid co-treated with Deoxycholic Acid co-treated with Chenodeoxycholic Acid co-treated with Glycodeoxycholic Acid co-treated with Glycocholic Acid] results in decreased expression of CBR1 mRNA (PMID 32152650)
- [Acetaminophen co-treated with Glycochenodeoxycholic Acid co-treated with Deoxycholic Acid co-treated with Chenodeoxycholic Acid co-treated with Glycodeoxycholic Acid co-treated with Glycocholic Acid] results in increased expression of CCDC85B mRNA (PMID 34589561)
- [Tartrazine co-treated with Glycochenodeoxycholic Acid co-treated with Deoxycholic Acid co-treated with Chenodeoxycholic Acid co-treated with Glycodeoxycholic Acid co-treated with Glycocholic Acid] results in increased expression of CCL2 mRNA (PMID 34589561)
- [Cyclosporine co-treated with Glycochenodeoxycholic Acid co-treated with Deoxycholic Acid co-treated with Chenodeoxycholic Acid co-treated with Glycodeoxycholic Acid co-treated with Glycocholic Acid] results in increased expression of CCR2 mRNA (PMID 32152650)
- [nefazodone co-treated with Glycochenodeoxycholic Acid co-treated with Deoxycholic Acid co-treated with Chenodeoxycholic Acid co-treated with Glycodeoxycholic Acid co-treated with Glycocholic Acid] results in increased expression of CCR2 mRNA (PMID 32152650)
- [6-hydroxy-5-((p- sulfophenyl)azo)-2-naphthalenesulfonic acid disodium salt co-treated with Glycochenodeoxycholic Acid co-treated with Deoxycholic Acid co-treated with Chenodeoxycholic Acid co-treated with Glycodeoxycholic Acid co-treated with Glycocholic Acid] results in decreased expression of CDK1 mRNA (PMID 34589561)
- [6-hydroxy-5-((p- sulfophenyl)azo)-2-naphthalenesulfonic acid disodium salt co-treated with Glycochenodeoxycholic Acid co-treated with Deoxycholic Acid co-treated with Chenodeoxycholic Acid co-treated with Glycodeoxycholic Acid co-treated with Glycocholic Acid] results in decreased expression of CEP55 mRNA (PMID 34589561)
- [Glycochenodeoxycholic Acid co-treated with Deoxycholic Acid co-treated with Chenodeoxycholic Acid co-treated with Glycodeoxycholic Acid co-treated with Glycocholic Acid] results in decreased expression of CFHR3 mRNA (PMID 34589561)
- [6-hydroxy-5-((p- sulfophenyl)azo)-2-naphthalenesulfonic acid disodium salt co-treated with Glycochenodeoxycholic Acid co-treated with Deoxycholic Acid co-treated with Chenodeoxycholic Acid co-treated with Glycodeoxycholic Acid co-treated with Glycocholic Acid] results in decreased expression of CFHR4 mRNA (PMID 34589561)
- [Glycochenodeoxycholic Acid co-treated with Deoxycholic Acid co-treated with Chenodeoxycholic Acid co-treated with Glycodeoxycholic Acid co-treated with Glycocholic Acid] results in decreased expression of CFHR4 mRNA (PMID 34589561)
- [Tartrazine co-treated with Glycochenodeoxycholic Acid co-treated with Deoxycholic Acid co-treated with Chenodeoxycholic Acid co-treated with Glycodeoxycholic Acid co-treated with Glycocholic Acid] results in decreased expression of CFHR4 mRNA (PMID 34589561)
- [Triclosan co-treated with Glycochenodeoxycholic Acid co-treated with Deoxycholic Acid co-treated with Chenodeoxycholic Acid co-treated with Glycodeoxycholic Acid co-treated with Glycocholic Acid] results in decreased expression of CFHR4 mRNA (PMID 34589561)
- [Glycochenodeoxycholic Acid co-treated with Deoxycholic Acid co-treated with Chenodeoxycholic Acid co-treated with Glycodeoxycholic Acid co-treated with Glycocholic Acid co-treated with 6-hydroxy-5-((p- sulfophenyl)azo)-2-naphthalenesulfonic acid disodium salt] results in decreased expression of CHI3L1 mRNA (PMID 33819548)
- [Glycochenodeoxycholic Acid co-treated with Deoxycholic Acid co-treated with Chenodeoxycholic Acid co-treated with Glycodeoxycholic Acid co-treated with Glycocholic Acid co-treated with Acetaminophen] results in increased expression of CHI3L1 mRNA (PMID 33819548)
- [Glycochenodeoxycholic Acid co-treated with Deoxycholic Acid co-treated with Chenodeoxycholic Acid co-treated with Glycodeoxycholic Acid co-treated with Glycocholic Acid co-treated with Atazanavir Sulfate] results in decreased expression of CHI3L1 mRNA (PMID 33819548)
- [Glycochenodeoxycholic Acid co-treated with Deoxycholic Acid co-treated with Chenodeoxycholic Acid co-treated with Glycodeoxycholic Acid co-treated with Glycocholic Acid co-treated with Cyclosporine] results in decreased expression of CHI3L1 mRNA (PMID 33819548)
- [Glycochenodeoxycholic Acid co-treated with Deoxycholic Acid co-treated with Chenodeoxycholic Acid co-treated with Glycodeoxycholic Acid co-treated with Glycocholic Acid co-treated with nefazodone] results in decreased expression of CHI3L1 mRNA (PMID 33819548)
- [Triclosan co-treated with Glycochenodeoxycholic Acid co-treated with Deoxycholic Acid co-treated with Chenodeoxycholic Acid co-treated with Glycodeoxycholic Acid co-treated with Glycocholic Acid] results in increased expression of CMPK2 mRNA (PMID 34589561)
- [6-hydroxy-5-((p- sulfophenyl)azo)-2-naphthalenesulfonic acid disodium salt co-treated with Glycochenodeoxycholic Acid co-treated with Deoxycholic Acid co-treated with Chenodeoxycholic Acid co-treated with Glycodeoxycholic Acid co-treated with Glycocholic Acid] results in decreased expression of COL3A1 mRNA (PMID 34589561)
- [6-hydroxy-5-((p- sulfophenyl)azo)-2-naphthalenesulfonic acid disodium salt co-treated with Glycochenodeoxycholic Acid co-treated with Deoxycholic Acid co-treated with Chenodeoxycholic Acid co-treated with Glycodeoxycholic Acid co-treated with Glycocholic Acid] results in decreased expression of CPS1 mRNA (PMID 34589561)
- [Glycochenodeoxycholic Acid co-treated with Deoxycholic Acid co-treated with Chenodeoxycholic Acid co-treated with Glycodeoxycholic Acid co-treated with Glycocholic Acid] results in decreased expression of CPS1 mRNA (PMID 34589561)
- [Tartrazine co-treated with Glycochenodeoxycholic Acid co-treated with Deoxycholic Acid co-treated with Chenodeoxycholic Acid co-treated with Glycodeoxycholic Acid co-treated with Glycocholic Acid] results in decreased expression of CPS1 mRNA (PMID 34589561)
- [Triclosan co-treated with Glycochenodeoxycholic Acid co-treated with Deoxycholic Acid co-treated with Chenodeoxycholic Acid co-treated with Glycodeoxycholic Acid co-treated with Glycocholic Acid] results in decreased expression of CPS1 mRNA (PMID 34589561)
- [6-hydroxy-5-((p- sulfophenyl)azo)-2-naphthalenesulfonic acid disodium salt co-treated with Glycochenodeoxycholic Acid co-treated with Deoxycholic Acid co-treated with Chenodeoxycholic Acid co-treated with Glycodeoxycholic Acid co-treated with Glycocholic Acid] results in decreased expression of CRP mRNA (PMID 34589561)
- [Glycochenodeoxycholic Acid co-treated with Deoxycholic Acid co-treated with Chenodeoxycholic Acid co-treated with Glycodeoxycholic Acid co-treated with Glycocholic Acid] results in decreased expression of CRP mRNA (PMID 34589561)
- [Atazanavir Sulfate co-treated with Glycochenodeoxycholic Acid co-treated with Deoxycholic Acid co-treated with Chenodeoxycholic Acid co-treated with Glycodeoxycholic Acid co-treated with Glycocholic Acid] results in increased expression of CSF1 mRNA (PMID 32152650)
- [Cyclosporine co-treated with Glycochenodeoxycholic Acid co-treated with Deoxycholic Acid co-treated with Chenodeoxycholic Acid co-treated with Glycodeoxycholic Acid co-treated with Glycocholic Acid] results in increased expression of CSF1 mRNA (PMID 32152650)
- [Glycochenodeoxycholic Acid co-treated with Deoxycholic Acid co-treated with Chenodeoxycholic Acid co-treated with Glycodeoxycholic Acid co-treated with Glycocholic Acid co-treated with Acetaminophen] results in increased expression of CSF1 mRNA (PMID 33819548)
- [Glycochenodeoxycholic Acid co-treated with Deoxycholic Acid co-treated with Chenodeoxycholic Acid co-treated with Glycodeoxycholic Acid co-treated with Glycocholic Acid co-treated with Tartrazine] results in increased expression of CSF1 mRNA (PMID 33819548)
- [nefazodone co-treated with Glycochenodeoxycholic Acid co-treated with Deoxycholic Acid co-treated with Chenodeoxycholic Acid co-treated with Glycodeoxycholic Acid co-treated with Glycocholic Acid] results in increased expression of CSF1 mRNA (PMID 32152650)
- [Glycochenodeoxycholic Acid co-treated with Deoxycholic Acid co-treated with Chenodeoxycholic Acid co-treated with Glycodeoxycholic Acid co-treated with Glycocholic Acid co-treated with Acetaminophen] results in decreased expression of CTNNB1 mRNA (PMID 33819548)
- [Glycochenodeoxycholic Acid co-treated with Deoxycholic Acid co-treated with Chenodeoxycholic Acid co-treated with Glycodeoxycholic Acid co-treated with Glycocholic Acid co-treated with Atazanavir Sulfate] results in decreased expression of CTNNB1 mRNA (PMID 33819548)
- [Glycochenodeoxycholic Acid co-treated with Deoxycholic Acid co-treated with Chenodeoxycholic Acid co-treated with Glycodeoxycholic Acid co-treated with Glycocholic Acid co-treated with 6-hydroxy-5-((p- sulfophenyl)azo)-2-naphthalenesulfonic acid disodium salt] results in increased expression of CTTN mRNA (PMID 33819548)
- [Glycochenodeoxycholic Acid co-treated with Deoxycholic Acid co-treated with Chenodeoxycholic Acid co-treated with Glycodeoxycholic Acid co-treated with Glycocholic Acid co-treated with Acetaminophen] results in decreased expression of CTTN mRNA (PMID 33819548)
- [Glycochenodeoxycholic Acid co-treated with Deoxycholic Acid co-treated with Chenodeoxycholic Acid co-treated with Glycodeoxycholic Acid co-treated with Glycocholic Acid co-treated with Atazanavir Sulfate] results in increased expression of CTTN mRNA (PMID 33819548)
- [Glycochenodeoxycholic Acid co-treated with Deoxycholic Acid co-treated with Chenodeoxycholic Acid co-treated with Glycodeoxycholic Acid co-treated with Glycocholic Acid co-treated with Cyclosporine] results in increased expression of CTTN mRNA (PMID 33819548)
- [Glycochenodeoxycholic Acid co-treated with Deoxycholic Acid co-treated with Chenodeoxycholic Acid co-treated with Glycodeoxycholic Acid co-treated with Glycocholic Acid co-treated with nefazodone] results in increased expression of CTTN mRNA (PMID 33819548)
- [Glycochenodeoxycholic Acid co-treated with Deoxycholic Acid co-treated with Chenodeoxycholic Acid co-treated with Glycodeoxycholic Acid co-treated with Glycocholic Acid] results in increased expression of CXCL11 mRNA (PMID 34589561)
- [Triclosan co-treated with Glycochenodeoxycholic Acid co-treated with Deoxycholic Acid co-treated with Chenodeoxycholic Acid co-treated with Glycodeoxycholic Acid co-treated with Glycocholic Acid] results in increased expression of CXCL11 mRNA (PMID 34589561)
- [6-hydroxy-5-((p- sulfophenyl)azo)-2-naphthalenesulfonic acid disodium salt co-treated with Glycochenodeoxycholic Acid co-treated with Deoxycholic Acid co-treated with Chenodeoxycholic Acid co-treated with Glycodeoxycholic Acid co-treated with Glycocholic Acid] results in decreased expression of CXCL13 mRNA (PMID 34589561)
- [Acetaminophen co-treated with Glycochenodeoxycholic Acid co-treated with Deoxycholic Acid co-treated with Chenodeoxycholic Acid co-treated with Glycodeoxycholic Acid co-treated with Glycocholic Acid] results in decreased expression of CXCL13 mRNA (PMID 34589561)
- [Glycochenodeoxycholic Acid co-treated with Deoxycholic Acid co-treated with Chenodeoxycholic Acid co-treated with Glycodeoxycholic Acid co-treated with Glycocholic Acid co-treated with 6-hydroxy-5-((p- sulfophenyl)azo)-2-naphthalenesulfonic acid disodium salt] results in decreased expression of CXCL8 mRNA (PMID 33819548)
- [Glycochenodeoxycholic Acid co-treated with Deoxycholic Acid co-treated with Chenodeoxycholic Acid co-treated with Glycodeoxycholic Acid co-treated with Glycocholic Acid co-treated with Atazanavir Sulfate] results in increased expression of CXCL8 mRNA (PMID 33819548)
- [Glycochenodeoxycholic Acid co-treated with Deoxycholic Acid co-treated with Chenodeoxycholic Acid co-treated with Glycodeoxycholic Acid co-treated with Glycocholic Acid co-treated with Tartrazine] results in increased expression of CXCL8 mRNA (PMID 33819548)
- [Tartrazine co-treated with Glycochenodeoxycholic Acid co-treated with Deoxycholic Acid co-treated with Chenodeoxycholic Acid co-treated with Glycodeoxycholic Acid co-treated with Glycocholic Acid] results in increased expression of CXCL8 mRNA (PMID 34589561)
- [Atazanavir Sulfate co-treated with Glycochenodeoxycholic Acid co-treated with Deoxycholic Acid co-treated with Chenodeoxycholic Acid co-treated with Glycodeoxycholic Acid co-treated with Glycocholic Acid] results in increased expression of CYLD mRNA (PMID 32152650)
- [Cyclosporine co-treated with Glycochenodeoxycholic Acid co-treated with Deoxycholic Acid co-treated with Chenodeoxycholic Acid co-treated with Glycodeoxycholic Acid co-treated with Glycocholic Acid] results in increased expression of CYLD mRNA (PMID 32152650)
- [Glycochenodeoxycholic Acid co-treated with Deoxycholic Acid co-treated with Chenodeoxycholic Acid co-treated with Glycodeoxycholic Acid co-treated with Glycocholic Acid] results in increased expression of CYLD mRNA (PMID 32152650)
- [nefazodone co-treated with Glycochenodeoxycholic Acid co-treated with Deoxycholic Acid co-treated with Chenodeoxycholic Acid co-treated with Glycodeoxycholic Acid co-treated with Glycocholic Acid] results in increased expression of CYLD mRNA (PMID 32152650)
- [6-hydroxy-5-((p- sulfophenyl)azo)-2-naphthalenesulfonic acid disodium salt co-treated with Glycochenodeoxycholic Acid co-treated with Deoxycholic Acid co-treated with Chenodeoxycholic Acid co-treated with Glycodeoxycholic Acid co-treated with Glycocholic Acid] results in increased expression of CYP1A1 mRNA (PMID 34589561)
- [Glycochenodeoxycholic Acid co-treated with Deoxycholic Acid co-treated with Chenodeoxycholic Acid co-treated with Glycodeoxycholic Acid co-treated with Glycocholic Acid co-treated with 6-hydroxy-5-((p- sulfophenyl)azo)-2-naphthalenesulfonic acid disodium salt] results in increased expression of CYP1A1 mRNA (PMID 33819548)
- [Glycochenodeoxycholic Acid co-treated with Deoxycholic Acid co-treated with Chenodeoxycholic Acid co-treated with Glycodeoxycholic Acid co-treated with Glycocholic Acid co-treated with Acetaminophen] results in increased expression of CYP1A1 mRNA (PMID 33819548)
- [Glycochenodeoxycholic Acid co-treated with Deoxycholic Acid co-treated with Chenodeoxycholic Acid co-treated with Glycodeoxycholic Acid co-treated with Glycocholic Acid] results in decreased expression of CYP1A1 mRNA (PMID 33819548)
- [6-hydroxy-5-((p- sulfophenyl)azo)-2-naphthalenesulfonic acid disodium salt co-treated with Glycochenodeoxycholic Acid co-treated with Deoxycholic Acid co-treated with Chenodeoxycholic Acid co-treated with Glycodeoxycholic Acid co-treated with Glycocholic Acid] results in increased expression of CYP1A2 mRNA (PMID 34589561)
- [Glycochenodeoxycholic Acid co-treated with Deoxycholic Acid co-treated with Chenodeoxycholic Acid co-treated with Glycodeoxycholic Acid co-treated with Glycocholic Acid co-treated with 6-hydroxy-5-((p- sulfophenyl)azo)-2-naphthalenesulfonic acid disodium salt] results in increased expression of CYP1A2 mRNA (PMID 33819548)
- [Glycochenodeoxycholic Acid co-treated with Deoxycholic Acid co-treated with Chenodeoxycholic Acid co-treated with Glycodeoxycholic Acid co-treated with Glycocholic Acid co-treated with Atazanavir Sulfate] results in decreased expression of CYP1A2 mRNA (PMID 33819548)
- [Glycochenodeoxycholic Acid co-treated with Deoxycholic Acid co-treated with Chenodeoxycholic Acid co-treated with Glycodeoxycholic Acid co-treated with Glycocholic Acid co-treated with Cyclosporine] results in decreased expression of CYP1A2 mRNA (PMID 33819548)
- [Glycochenodeoxycholic Acid co-treated with Deoxycholic Acid co-treated with Chenodeoxycholic Acid co-treated with Glycodeoxycholic Acid co-treated with Glycocholic Acid co-treated with nefazodone] results in decreased expression of CYP1A2 mRNA (PMID 33819548)
- [Glycochenodeoxycholic Acid co-treated with Deoxycholic Acid co-treated with Chenodeoxycholic Acid co-treated with Glycodeoxycholic Acid co-treated with Glycocholic Acid co-treated with 6-hydroxy-5-((p- sulfophenyl)azo)-2-naphthalenesulfonic acid disodium salt] results in decreased expression of CYP27A1 mRNA (PMID 33819548)
- [Glycochenodeoxycholic Acid co-treated with Deoxycholic Acid co-treated with Chenodeoxycholic Acid co-treated with Glycodeoxycholic Acid co-treated with Glycocholic Acid co-treated with Acetaminophen] results in decreased expression of CYP27A1 mRNA (PMID 33819548)
- [Glycochenodeoxycholic Acid co-treated with Deoxycholic Acid co-treated with Chenodeoxycholic Acid co-treated with Glycodeoxycholic Acid co-treated with Glycocholic Acid co-treated with Atazanavir Sulfate] results in decreased expression of CYP27A1 mRNA (PMID 33819548)
- [Glycochenodeoxycholic Acid co-treated with Deoxycholic Acid co-treated with Chenodeoxycholic Acid co-treated with Glycodeoxycholic Acid co-treated with Glycocholic Acid co-treated with Cyclosporine] results in decreased expression of CYP27A1 mRNA (PMID 33819548)
- [Glycochenodeoxycholic Acid co-treated with Deoxycholic Acid co-treated with Chenodeoxycholic Acid co-treated with Glycodeoxycholic Acid co-treated with Glycocholic Acid co-treated with nefazodone] results in decreased expression of CYP27A1 mRNA (PMID 33819548)
- [Glycochenodeoxycholic Acid co-treated with Deoxycholic Acid co-treated with Chenodeoxycholic Acid co-treated with Glycodeoxycholic Acid co-treated with Glycocholic Acid co-treated with 6-hydroxy-5-((p- sulfophenyl)azo)-2-naphthalenesulfonic acid disodium salt] results in decreased expression of CYP2A6 mRNA (PMID 33819548)
- [Glycochenodeoxycholic Acid co-treated with Deoxycholic Acid co-treated with Chenodeoxycholic Acid co-treated with Glycodeoxycholic Acid co-treated with Glycocholic Acid co-treated with Acetaminophen] results in decreased expression of CYP2A6 mRNA (PMID 33819548)
- [Glycochenodeoxycholic Acid co-treated with Deoxycholic Acid co-treated with Chenodeoxycholic Acid co-treated with Glycodeoxycholic Acid co-treated with Glycocholic Acid co-treated with Atazanavir Sulfate] results in decreased expression of CYP2A6 mRNA (PMID 33819548)
- [Glycochenodeoxycholic Acid co-treated with Deoxycholic Acid co-treated with Chenodeoxycholic Acid co-treated with Glycodeoxycholic Acid co-treated with Glycocholic Acid co-treated with Cyclosporine] results in decreased expression of CYP2A6 mRNA (PMID 33819548)
- [Glycochenodeoxycholic Acid co-treated with Deoxycholic Acid co-treated with Chenodeoxycholic Acid co-treated with Glycodeoxycholic Acid co-treated with Glycocholic Acid co-treated with nefazodone] results in decreased expression of CYP2A6 mRNA (PMID 33819548)
- [Glycochenodeoxycholic Acid co-treated with Deoxycholic Acid co-treated with Chenodeoxycholic Acid co-treated with Glycodeoxycholic Acid co-treated with Glycocholic Acid co-treated with Tartrazine] results in decreased expression of CYP2A6 mRNA (PMID 33819548)
- [Glycochenodeoxycholic Acid co-treated with Deoxycholic Acid co-treated with Chenodeoxycholic Acid co-treated with Glycodeoxycholic Acid co-treated with Glycocholic Acid] results in decreased expression of CYP2A6 mRNA (PMID 33819548)
- [Atazanavir Sulfate co-treated with Glycochenodeoxycholic Acid co-treated with Deoxycholic Acid co-treated with Chenodeoxycholic Acid co-treated with Glycodeoxycholic Acid co-treated with Glycocholic Acid] results in decreased expression of CYP2B6 mRNA (PMID 32152650)
- [Cyclosporine co-treated with Glycochenodeoxycholic Acid co-treated with Deoxycholic Acid co-treated with Chenodeoxycholic Acid co-treated with Glycodeoxycholic Acid co-treated with Glycocholic Acid] results in decreased expression of CYP2B6 mRNA (PMID 32152650)
- [Glycochenodeoxycholic Acid co-treated with Chenodeoxycholic Acid co-treated with Deoxycholic Acid co-treated with Glycodeoxycholic Acid co-treated with Glycocholic Acid] results in decreased expression of CYP2B6 mRNA (PMID 32152650)
- [Glycochenodeoxycholic Acid co-treated with Deoxycholic Acid co-treated with Chenodeoxycholic Acid co-treated with Glycodeoxycholic Acid co-treated with Glycocholic Acid co-treated with Acetaminophen] results in decreased expression of CYP2B6 mRNA (PMID 33819548)
- [Glycochenodeoxycholic Acid co-treated with Deoxycholic Acid co-treated with Chenodeoxycholic Acid co-treated with Glycodeoxycholic Acid co-treated with Glycocholic Acid co-treated with Tartrazine] results in decreased expression of CYP2B6 mRNA (PMID 33819548)
- [Glycochenodeoxycholic Acid co-treated with Deoxycholic Acid co-treated with Chenodeoxycholic Acid co-treated with Glycodeoxycholic Acid co-treated with Glycocholic Acid co-treated with Triclosan] results in decreased expression of CYP2B6 mRNA (PMID 33819548)
- [Glycochenodeoxycholic Acid co-treated with Deoxycholic Acid co-treated with Chenodeoxycholic Acid co-treated with Glycodeoxycholic Acid co-treated with Glycocholic Acid] results in decreased expression of CYP2B6 mRNA (PMID 33819548)
- [nefazodone co-treated with Glycochenodeoxycholic Acid co-treated with Deoxycholic Acid co-treated with Chenodeoxycholic Acid co-treated with Glycodeoxycholic Acid co-treated with Glycocholic Acid] results in decreased expression of CYP2B6 mRNA (PMID 32152650)
- [Glycochenodeoxycholic Acid co-treated with Deoxycholic Acid co-treated with Chenodeoxycholic Acid co-treated with Glycodeoxycholic Acid co-treated with Glycocholic Acid co-treated with Acetaminophen] results in decreased expression of CYP2C18 mRNA (PMID 33819548)
- [Glycochenodeoxycholic Acid co-treated with Deoxycholic Acid co-treated with Chenodeoxycholic Acid co-treated with Glycodeoxycholic Acid co-treated with Glycocholic Acid co-treated with Atazanavir Sulfate] results in decreased expression of CYP2C18 mRNA (PMID 33819548)
- [Glycochenodeoxycholic Acid co-treated with Deoxycholic Acid co-treated with Chenodeoxycholic Acid co-treated with Glycodeoxycholic Acid co-treated with Glycocholic Acid co-treated with Cyclosporine] results in decreased expression of CYP2C18 mRNA (PMID 33819548)
- [Glycochenodeoxycholic Acid co-treated with Deoxycholic Acid co-treated with Chenodeoxycholic Acid co-treated with Glycodeoxycholic Acid co-treated with Glycocholic Acid co-treated with nefazodone] results in decreased expression of CYP2C18 mRNA (PMID 33819548)
- [Glycochenodeoxycholic Acid co-treated with Deoxycholic Acid co-treated with Chenodeoxycholic Acid co-treated with Glycodeoxycholic Acid co-treated with Glycocholic Acid co-treated with Tartrazine] results in decreased expression of CYP2C18 mRNA (PMID 33819548)
- [Glycochenodeoxycholic Acid co-treated with Deoxycholic Acid co-treated with Chenodeoxycholic Acid co-treated with Glycodeoxycholic Acid co-treated with Glycocholic Acid co-treated with 6-hydroxy-5-((p- sulfophenyl)azo)-2-naphthalenesulfonic acid disodium salt] results in decreased expression of CYP2C19 mRNA (PMID 33819548)
- [Glycochenodeoxycholic Acid co-treated with Deoxycholic Acid co-treated with Chenodeoxycholic Acid co-treated with Glycodeoxycholic Acid co-treated with Glycocholic Acid co-treated with Acetaminophen] results in decreased expression of CYP2C19 mRNA (PMID 33819548)
- [Glycochenodeoxycholic Acid co-treated with Deoxycholic Acid co-treated with Chenodeoxycholic Acid co-treated with Glycodeoxycholic Acid co-treated with Glycocholic Acid co-treated with Atazanavir Sulfate] results in decreased expression of CYP2C19 mRNA (PMID 33819548)
